# PhoP regulon

Organism: Yersinia pestis KIM10+
Source: CollecTF

Targets (30):
- y2563: site TCGTTATAGAACTGTTTAA at NC_004088.1:2826267-2826285, ChIP-chip, DNA-array expression analysis, PSSM site search [PMID:20661307 ], PMID 20661307
- y1820: site TTGTTTAAGTATTGTTTAA at NC_004088.1:2002177-2002195, ChIP-chip, DNA-array expression analysis, PSSM site search [PMID:20661307 ], PMID 20661307
- y0951: site CTGTTGACGTCCGGTTTAT at NC_004088.1:1072446-1072464, ChIP-chip, DNA-array expression analysis, PSSM site search [PMID:20661307 ], PMID 20661307
- y0025: site GCGTTGATTAACCGTTTCA at NC_004088.1:39814-39832, ChIP-chip, DNA-array expression analysis, PSSM site search [PMID:20661307 ], PMID 20661307; site CGGTTAGCCAGTTGTTTAC at NC_004088.1:39737-39755, ChIP-chip, DNA-array expression analysis, PSSM site search [PMID:20661307 ], PMID 20661307
- y1962: site CCGTTTAATATTGGTTAAA at NC_004088.1:2163087-2163105, ChIP-chip, DNA-array expression analysis, PSSM site search [PMID:20661307 ], PMID 20661307
- y0447: site CCGTTTATTTTTTGTTAAG at NC_004088.1:498938-498956, ChIP-chip, DNA-array expression analysis, PSSM site search [PMID:20661307 ], PMID 20661307
- y0838: site TTGTTGAGGATTGGTTGAT at NC_004088.1:938749-938767, ChIP-chip, DNA-array expression analysis, PSSM site search [PMID:20661307 ], PMID 20661307
- y1306: site CCATTGCCAATGTCTTGAA at NC_004088.1:1448276-1448294, ChIP-chip, DNA-array expression analysis, PSSM site search [PMID:20661307 ], PMID 20661307
- y1795: site CTGTTTACCCGCTGTTTAA at NC_004088.1:1976790-1976808, ChIP-chip, DNA-array expression analysis, PSSM site search [PMID:20661307 ], PMID 20661307
- y1877: site TTGTTTATAATTTGTTTAA at NC_004088.1:2074003-2074021, ChIP-chip, DNA-array expression analysis, PSSM site search [PMID:20661307 ], PMID 20661307
Operon y1917 to y1923
  - y1917: site GCGTTTAGTTTTCGTTAAC at NC_004088.1:2110194-2110212, ChIP-chip, DNA-array expression analysis, PSSM site search [PMID:20661307 ], PMID 20661307
  - y1918
  - y1919
  - y1920
  - y1921
  - y1922
  - y1923
- y2124: site TTGTTGATGTTTAGTTTAA at NC_004088.1:2346314-2346332, ChIP-chip, DNA-array expression analysis, PSSM site search [PMID:20661307 ], PMID 20661307
- y2147: site TTGTTTATAAATGGTTTTA at NC_004088.1:2374056-2374074, ChIP-chip, DNA-array expression analysis, PSSM site search [PMID:20661307 ], PMID 20661307
- y2608: site ATATTTACCTGCCGTTTAC at NC_004088.1:2874014-2874032, ChIP-chip, DNA-array expression analysis, PSSM site search [PMID:20661307 ], PMID 20661307; site ACGTTGAAAAAGCTTTTAT at NC_004088.1:2873948-2873966, ChIP-chip, DNA-array expression analysis, PSSM site search [PMID:20661307 ], PMID 20661307
- y2816: site TTATTGATATTTTGTTTAG at NC_004088.1:3118807-3118825, ChIP-chip, DNA-array expression analysis, PSSM site search [PMID:20661307 ], PMID 20661307
- y3284: site TGGTTGTGTTAGTGTTTAA at NC_004088.1:3615070-3615088, ChIP-chip, DNA-array expression analysis, PSSM site search [PMID:20661307 ], PMID 20661307
- y3808: site TCATTTAGCTACTGTTAAG at NC_004088.1:4231146-4231164, ChIP-chip, DNA-array expression analysis, PSSM site search [PMID:20661307 ], PMID 20661307
- y3948: site AATTTGAGGTTACGTTGAT at NC_004088.1:4403813-4403831, ChIP-chip, DNA-array expression analysis, PSSM site search [PMID:20661307 ], PMID 20661307
- y4116: site AAGTTGATGCTTTGTTTCA at NC_004088.1:4568545-4568563, ChIP-chip, DNA-array expression analysis, PSSM site search [PMID:20661307 ], PMID 20661307
- y4125: site CGGTTCACTCTTGTTTAAG at NC_004088.1:4579698-4579716, ChIP-chip, DNA-array expression analysis, PSSM site search [PMID:20661307 ], PMID 20661307
- y4126: site ATATTTACTCTCTGTTTAT at NC_004088.1:4580599-4580617, ChIP-chip, DNA-array expression analysis, PSSM site search [PMID:20661307 ], PMID 20661307
- y3637: site ATGTCTATAGCCTGTTTAT at NC_004088.1:4033410-4033428, ChIP-chip, DNA-array expression analysis, PSSM site search [PMID:20661307 ], PMID 20661307
- y4102: site CCCTTGCTAATCTATTTAG at NC_004088.1:4553888-4553906, ChIP-chip, DNA-array expression analysis, PSSM site search [PMID:20661307 ], PMID 20661307
- y4101: site CTGTTTATACAACGTTAAT at NC_004088.1:4553226-4553244, ChIP-chip, DNA-array expression analysis, PSSM site search [PMID:20661307 ], PMID 20661307

Regulator gene: A0A0B6P4W3
